SPSB2: pathway-derived functional interactions
Reactome functional interaction network. Organism: Homo sapiens.

- SPSB2 is acted on by [catalysis] COPS2, COPS3, COPS4, COPS5, COPS6, COPS7A, COPS7B, COPS8, GPS1.
- SPSB2 is functionally linked, without direction, to [same complex, shared input] CAND1, CCDC22, COMMD1, DCUN1D1, NEDD8, UBE2F.
- SPSB2 is functionally linked, without direction, to [same complex] CUL5, ELOB, ELOC, RNF7.